Text mining of the figure suggests these Homo sapiens genes: NOS1, ARHGEF12, NONO, NOS2, NOS3

Caption: The nitric oxide–nitrite–nitrate pathway. Under normal oxygen parameters (normoxia), nitric oxide (NO) is produced by NOS from L-Arg. In the absence of oxygen (hypoxia), nitrite is reduced by a variety reductases, including deoxyhemoglobin to produce NO. Further reduction/oxidation of NO can lead to production of metabolites.
Paper: NO to cancer: The complex and multifaceted role of nitric oxide and the epigenetic nitric oxide donor, RRx-001. Jan Scicinski, et al. Redox Biol. 2015 Dec;6:1-8. PMC4529402, Fig. 1
Pathway figure: The nitric oxide–nitrite–nitrate pathway
